Pathway: glycine biosynthesis
Organism: Legionella pneumophila (strain Paris)

Class: Amino-acid biosynthesis

Sub-pathway: glycine from L-serine
Step 1 of 1: Serine hydroxymethyltransferase, gene glyA (lpp0791), UniProt Q5X722, EC 2.1.2.1
  (6R)-5,10-methylene-5,6,7,8-tetrahydrofolate + glycine + H2O = (6S)-5,6,7,8-tetrahydrofolate + L-serine [RHEA:15481]
  Cofactors: pyridoxal 5'-phosphate
  Location: Cytoplasm
  Evidence for the pathway: by sequence model
